Organism: Homo sapiens

Regulation collected from pathway and interaction resources:
- Binding partners, no direction known: FAAP100 [SPIKE; PMID 21331524]; FAAP24 [SPIKE; PMID 21331524]

Intercellular roles and location: intracellular

Target: FANCA+FANCB+FANCC+FANCE+FANCF+FANCG+FANCL+FANCM
Identifier: complex of O15287_O15360_Q00597_Q8IYD8_Q8NB91_Q9HB96_Q9NPI8_Q9NW38